perfluorooctane sulfonic acid (part 5 of 39)
Mus musculus, Comparative Toxicogenomics Database, MeSH C076994

- [perfluorooctane sulfonic acid co-treated with Inulin] results in increased expression of BET1 mRNA (PMID 36331819)
- [perfluorooctane sulfonic acid co-treated with Cellulose] results in increased expression of BEX4 mRNA (PMID 36331819)
- [perfluorooctane sulfonic acid co-treated with Pectins] results in increased expression of BEX4 mRNA (PMID 36331819)
- [perfluorooctane sulfonic acid co-treated with Inulin] results in decreased expression of BGN mRNA (PMID 36331819)
- [perfluorooctane sulfonic acid co-treated with Cellulose] results in increased expression of BHLHB9 mRNA (PMID 36331819)
- [perfluorooctane sulfonic acid co-treated with Inulin] results in increased expression of BHLHB9 mRNA (PMID 36331819)
- [perfluorooctane sulfonic acid co-treated with Pectins] results in increased expression of BHLHB9 mRNA (PMID 36331819)
- [perfluorooctane sulfonic acid co-treated with Cellulose] results in decreased expression of BHMT mRNA (PMID 36331819)
- [perfluorooctane sulfonic acid co-treated with Cellulose] results in decreased expression of BHMT2 mRNA (PMID 36331819)
- [perfluorooctane sulfonic acid co-treated with Cellulose] results in decreased expression of BHMT-PS1 mRNA (PMID 36331819)
- [perfluorooctane sulfonic acid co-treated with Inulin] results in decreased expression of BHMT-PS1 mRNA (PMID 36331819)
- [perfluorooctane sulfonic acid co-treated with Inulin] results in decreased expression of BICC1 mRNA (PMID 36331819)
- [perfluorooctane sulfonic acid co-treated with Cellulose] results in decreased expression of BICRA mRNA (PMID 36331819)
- [perfluorooctane sulfonic acid co-treated with Cellulose] results in increased expression of BID mRNA (PMID 36331819)
- [perfluorooctane sulfonic acid co-treated with Inulin] results in increased expression of BID mRNA (PMID 36331819)
- [perfluorooctane sulfonic acid co-treated with Pectins] results in increased expression of BID mRNA (PMID 36331819)
- [perfluorooctane sulfonic acid co-treated with Cellulose] results in increased expression of BIN1 mRNA (PMID 36331819)
- [perfluorooctane sulfonic acid co-treated with Cellulose] results in increased expression of BIRC5 mRNA (PMID 36331819)
- [perfluorooctane sulfonic acid co-treated with Inulin] results in decreased expression of BLNK mRNA (PMID 36331819)
- [perfluorooctane sulfonic acid co-treated with Cellulose] results in increased expression of BLVRB mRNA (PMID 36331819)
- [perfluorooctane sulfonic acid co-treated with Inulin] results in increased expression of BLVRB mRNA (PMID 36331819)
- [perfluorooctane sulfonic acid co-treated with Pectins] results in increased expression of BLVRB mRNA (PMID 36331819)
- [perfluorooctane sulfonic acid co-treated with Cellulose] results in decreased expression of BMF mRNA (PMID 36331819)
- [perfluorooctane sulfonic acid co-treated with Inulin] results in decreased expression of BMF mRNA (PMID 36331819)
- [perfluorooctane sulfonic acid co-treated with Cellulose] results in decreased expression of BMP1 mRNA (PMID 36331819)
- [perfluorooctane sulfonic acid co-treated with Pectins] results in decreased expression of BMP1 mRNA (PMID 36331819)
- [perfluorooctane sulfonic acid co-treated with Pectins] results in decreased expression of BMP10 mRNA (PMID 36331819)
- [perfluorooctane sulfonic acid co-treated with Inulin] results in decreased expression of BMP7 mRNA (PMID 36331819)
- [perfluorooctane sulfonic acid co-treated with Cellulose] results in increased expression of BMP8B mRNA (PMID 36331819)
- [perfluorooctane sulfonic acid co-treated with Pectins] results in increased expression of BMP8B mRNA (PMID 36331819)
- [perfluorooctane sulfonic acid co-treated with Cellulose] results in increased expression of BMPER mRNA (PMID 36331819)
- [perfluorooctane sulfonic acid co-treated with Inulin] results in decreased expression of BMPER mRNA (PMID 36331819)
- [perfluorooctane sulfonic acid co-treated with Pectins] results in decreased expression of BMS1 mRNA (PMID 36331819)
- [perfluorooctane sulfonic acid co-treated with Cellulose] results in increased expression of BOC mRNA (PMID 36331819)
- [perfluorooctane sulfonic acid co-treated with Cellulose] results in increased expression of BOLA1 mRNA (PMID 36331819)
- [perfluorooctane sulfonic acid co-treated with Cellulose] results in increased expression of BOLA3 mRNA (PMID 36331819)
- [perfluorooctane sulfonic acid co-treated with Inulin] results in increased expression of BOLA3 mRNA (PMID 36331819)
- [perfluorooctane sulfonic acid co-treated with Cellulose] results in decreased expression of BORA mRNA (PMID 36331819)
- [perfluorooctane sulfonic acid co-treated with Inulin] results in decreased expression of BORCS7 mRNA (PMID 36331819)
- [perfluorooctane sulfonic acid co-treated with Cellulose] results in increased expression of BPHL mRNA (PMID 36331819)
- [perfluorooctane sulfonic acid co-treated with Inulin] results in increased expression of BPHL mRNA (PMID 36331819)
- [perfluorooctane sulfonic acid co-treated with Pectins] results in increased expression of BPHL mRNA (PMID 36331819)
- [perfluorooctane sulfonic acid co-treated with Cellulose] results in increased expression of BPNT1 mRNA (PMID 36331819)
- [perfluorooctane sulfonic acid co-treated with Cellulose] results in increased expression of BPTF mRNA (PMID 36331819)
- [perfluorooctane sulfonic acid co-treated with Inulin] results in increased expression of BPTF mRNA (PMID 36331819)
- [perfluorooctane sulfonic acid co-treated with Pectins] results in increased expression of BPTF mRNA (PMID 36331819)
- [perfluorooctane sulfonic acid co-treated with Cellulose] results in decreased expression of BRAP mRNA (PMID 36331819)
- [perfluorooctane sulfonic acid co-treated with Inulin] results in decreased expression of BRAP mRNA (PMID 36331819)
- [perfluorooctane sulfonic acid co-treated with Pectins] results in decreased expression of BRAP mRNA (PMID 36331819)
- [perfluorooctane sulfonic acid co-treated with Cellulose] results in decreased expression of BRD2 mRNA (PMID 36331819)
- [perfluorooctane sulfonic acid co-treated with Inulin] results in decreased expression of BRD2 mRNA (PMID 36331819)
- [perfluorooctane sulfonic acid co-treated with Pectins] results in decreased expression of BRD2 mRNA (PMID 36331819)
- [perfluorooctane sulfonic acid co-treated with Inulin] results in decreased expression of BRD4 mRNA (PMID 36331819)
- [perfluorooctane sulfonic acid co-treated with Cellulose] results in decreased expression of BRD8 mRNA (PMID 36331819)
- [perfluorooctane sulfonic acid co-treated with Inulin] results in decreased expression of BRDT mRNA (PMID 36331819)
- [perfluorooctane sulfonic acid co-treated with Inulin] results in increased expression of BRF1 mRNA (PMID 36331819)
- [perfluorooctane sulfonic acid co-treated with Cellulose] results in increased expression of BRI3 mRNA (PMID 36331819)
- [perfluorooctane sulfonic acid co-treated with Inulin] results in increased expression of BRI3 mRNA (PMID 36331819)
- [perfluorooctane sulfonic acid co-treated with Pectins] results in increased expression of BRI3 mRNA (PMID 36331819)
- [perfluorooctane sulfonic acid co-treated with Cellulose] results in increased expression of BRI3BP mRNA (PMID 36331819)
- [perfluorooctane sulfonic acid co-treated with Inulin] results in increased expression of BRI3BP mRNA (PMID 36331819)
- [perfluorooctane sulfonic acid co-treated with Pectins] results in increased expression of BRI3BP mRNA (PMID 36331819)
- [perfluorooctane sulfonic acid co-treated with Cellulose] results in increased expression of BRIX1 mRNA (PMID 36331819)
- [perfluorooctane sulfonic acid co-treated with Cellulose] results in decreased expression of BROX mRNA (PMID 36331819)
- [perfluorooctane sulfonic acid co-treated with Inulin] results in decreased expression of BROX mRNA (PMID 36331819)
- [perfluorooctane sulfonic acid co-treated with Cellulose] results in decreased expression of BRPF3 mRNA (PMID 36331819)
- [perfluorooctane sulfonic acid co-treated with Cellulose] results in increased expression of BSG mRNA (PMID 36331819)
- [perfluorooctane sulfonic acid co-treated with Pectins] results in increased expression of BSG mRNA (PMID 36331819)
- [perfluorooctane sulfonic acid co-treated with Cellulose] results in increased expression of BST2 mRNA (PMID 36331819)
- [perfluorooctane sulfonic acid co-treated with Inulin] results in increased expression of BST2 mRNA (PMID 36331819)
- [perfluorooctane sulfonic acid co-treated with Cellulose] results in decreased expression of BTBD6 mRNA (PMID 36331819)
- [perfluorooctane sulfonic acid co-treated with Pectins] results in increased expression of BTBD8 mRNA (PMID 36331819)
- [perfluorooctane sulfonic acid co-treated with Cellulose] results in increased expression of BTC mRNA (PMID 36331819)
- [perfluorooctane sulfonic acid co-treated with Pectins] results in increased expression of BTC mRNA (PMID 36331819)
- [perfluorooctane sulfonic acid co-treated with Cellulose] results in decreased expression of BTD mRNA (PMID 36331819)
- [perfluorooctane sulfonic acid co-treated with Cellulose] results in increased expression of BTF3 mRNA (PMID 36331819)
- [perfluorooctane sulfonic acid co-treated with Pectins] results in decreased expression of BTG1 mRNA (PMID 36331819)
- [perfluorooctane sulfonic acid co-treated with Inulin] results in decreased expression of BTG2 mRNA (PMID 36331819)
- [perfluorooctane sulfonic acid co-treated with Cellulose] results in increased expression of BUB1 mRNA (PMID 36331819)
- [perfluorooctane sulfonic acid co-treated with Inulin] results in decreased expression of BUB3 mRNA (PMID 36331819)
- [perfluorooctane sulfonic acid co-treated with Cellulose] results in increased expression of BZW2 mRNA (PMID 36331819)
- [perfluorooctane sulfonic acid co-treated with Pectins] results in increased expression of C1D mRNA (PMID 36331819)
- [perfluorooctane sulfonic acid co-treated with Inulin] results in increased expression of C1GALT1 mRNA (PMID 36331819)
- [perfluorooctane sulfonic acid co-treated with Cellulose] results in increased expression of C1QA mRNA (PMID 36331819)
- [perfluorooctane sulfonic acid co-treated with Cellulose] results in increased expression of C1QB mRNA (PMID 36331819)
- [perfluorooctane sulfonic acid co-treated with Cellulose] results in increased expression of C1QBP mRNA (PMID 36331819)
- [perfluorooctane sulfonic acid co-treated with Inulin] results in increased expression of C1QBP mRNA (PMID 36331819)
- [perfluorooctane sulfonic acid co-treated with Pectins] results in increased expression of C1QBP mRNA (PMID 36331819)
- [perfluorooctane sulfonic acid co-treated with Cellulose] results in increased expression of C1QC mRNA (PMID 36331819)
- [perfluorooctane sulfonic acid co-treated with Cellulose] results in decreased expression of C1QTNF2 mRNA (PMID 36331819)
- [perfluorooctane sulfonic acid co-treated with Inulin] results in increased expression of C1QTNF3 mRNA (PMID 36331819)
- [perfluorooctane sulfonic acid co-treated with Inulin] results in decreased expression of C1QTNF6 mRNA (PMID 36331819)
- [perfluorooctane sulfonic acid co-treated with Cellulose] results in increased expression of C1QTNF9 mRNA (PMID 36331819)
- [perfluorooctane sulfonic acid co-treated with Cellulose] results in decreased expression of C1RA mRNA (PMID 36331819)
- [perfluorooctane sulfonic acid co-treated with Cellulose] results in decreased expression of C1RL mRNA (PMID 36331819)
- [perfluorooctane sulfonic acid co-treated with Cellulose] results in decreased expression of C1S1 mRNA (PMID 36331819)
- [perfluorooctane sulfonic acid co-treated with Pectins] results in decreased expression of C1S1 mRNA (PMID 36331819)
- [perfluorooctane sulfonic acid co-treated with Cellulose] results in increased expression of C2 mRNA (PMID 36331819)
- [perfluorooctane sulfonic acid co-treated with Cellulose] results in increased expression of C2CD2 mRNA (PMID 36331819)
- [perfluorooctane sulfonic acid co-treated with Inulin] results in increased expression of C2CD2 mRNA (PMID 36331819)
- [perfluorooctane sulfonic acid co-treated with Cellulose] results in decreased expression of C2CD2L mRNA (PMID 36331819)
- [perfluorooctane sulfonic acid co-treated with Inulin] results in decreased expression of C2CD2L mRNA (PMID 36331819)
- [perfluorooctane sulfonic acid co-treated with Pectins] results in decreased expression of C3 mRNA (PMID 36331819)
- [perfluorooctane sulfonic acid co-treated with Cellulose] results in increased expression of C3AR1 mRNA (PMID 36331819)
- [perfluorooctane sulfonic acid co-treated with Cellulose] results in decreased expression of C4B mRNA (PMID 36331819)
- [perfluorooctane sulfonic acid co-treated with Inulin] results in decreased expression of C4B mRNA (PMID 36331819)
- [perfluorooctane sulfonic acid co-treated with Pectins] results in decreased expression of C4B mRNA (PMID 36331819)
- [perfluorooctane sulfonic acid co-treated with Cellulose] results in decreased expression of C4BP mRNA (PMID 36331819)
- [perfluorooctane sulfonic acid co-treated with Inulin] results in decreased expression of C4BP mRNA (PMID 36331819)
- [perfluorooctane sulfonic acid co-treated with Pectins] results in decreased expression of C4BP mRNA (PMID 36331819)
- [perfluorooctane sulfonic acid co-treated with Cellulose] results in decreased expression of C6 mRNA (PMID 36331819)
- [perfluorooctane sulfonic acid co-treated with Pectins] results in decreased expression of C6 mRNA (PMID 36331819)
- [perfluorooctane sulfonic acid co-treated with Inulin] results in decreased expression of C7 mRNA (PMID 36331819)
- [perfluorooctane sulfonic acid co-treated with Pectins] results in decreased expression of C7 mRNA (PMID 36331819)
- [perfluorooctane sulfonic acid co-treated with Cellulose] results in decreased expression of C8A mRNA (PMID 36331819)
- [perfluorooctane sulfonic acid co-treated with Pectins] results in decreased expression of C8A mRNA (PMID 36331819)
- [perfluorooctane sulfonic acid co-treated with Cellulose] results in decreased expression of C8B mRNA (PMID 36331819)
- [perfluorooctane sulfonic acid co-treated with Inulin] results in decreased expression of C8B mRNA (PMID 36331819)
- [perfluorooctane sulfonic acid co-treated with Pectins] results in decreased expression of C8B mRNA (PMID 36331819)
- PPARA protein promotes the reaction [perfluorooctane sulfonic acid results in decreased expression of C8B mRNA] (PMID 20936131)
- [perfluorooctane sulfonic acid co-treated with Cellulose] results in decreased expression of C8G mRNA (PMID 36331819)
- [perfluorooctane sulfonic acid co-treated with Cellulose] results in decreased expression of C9 mRNA (PMID 36331819)
- [perfluorooctane sulfonic acid co-treated with Inulin] results in decreased expression of C9 mRNA (PMID 36331819)
- [perfluorooctane sulfonic acid co-treated with Pectins] results in decreased expression of C9 mRNA (PMID 36331819)
- [perfluorooctane sulfonic acid co-treated with Cellulose] results in decreased expression of C9ORF72 mRNA (PMID 36331819)
- [perfluorooctane sulfonic acid co-treated with Inulin] results in decreased expression of C9ORF72 mRNA (PMID 36331819)
- [perfluorooctane sulfonic acid co-treated with Cellulose] results in decreased expression of CAB39 mRNA (PMID 36331819)
- [perfluorooctane sulfonic acid co-treated with Cellulose] results in decreased expression of CAB39L mRNA (PMID 36331819)
- [perfluorooctane sulfonic acid co-treated with Cellulose] results in decreased expression of CABLES2 mRNA (PMID 36331819)
- [perfluorooctane sulfonic acid co-treated with Inulin] results in decreased expression of CABLES2 mRNA (PMID 36331819)
- [perfluorooctane sulfonic acid co-treated with Cellulose] results in decreased expression of CABYR mRNA (PMID 36331819)
- [perfluorooctane sulfonic acid co-treated with Inulin] results in decreased expression of CACHD1 mRNA (PMID 36331819)
- [perfluorooctane sulfonic acid co-treated with Inulin] results in increased expression of CACNA1D mRNA (PMID 36331819)
- [perfluorooctane sulfonic acid co-treated with Cellulose] results in decreased expression of CACNB4 mRNA (PMID 36331819)
- [perfluorooctane sulfonic acid co-treated with Cellulose] results in increased expression of CACYBP mRNA (PMID 36331819)
- [perfluorooctane sulfonic acid co-treated with Cellulose] results in decreased expression of CADM4 mRNA (PMID 36331819)
- [perfluorooctane sulfonic acid co-treated with Pectins] results in decreased expression of CADM4 mRNA (PMID 36331819)
- [perfluorooctane sulfonic acid co-treated with Cellulose] results in decreased expression of CADPS2 mRNA (PMID 36331819)
- [perfluorooctane sulfonic acid co-treated with Inulin] results in decreased expression of CADPS2 mRNA (PMID 36331819)
- [perfluorooctane sulfonic acid co-treated with Pectins] results in decreased expression of CADPS2 mRNA (PMID 36331819)
- [perfluorooctane sulfonic acid co-treated with Cellulose] results in decreased expression of CALB1 mRNA (PMID 36331819)
- [perfluorooctane sulfonic acid co-treated with Cellulose] results in decreased expression of CALD1 mRNA (PMID 36331819)
- [perfluorooctane sulfonic acid co-treated with Inulin] results in decreased expression of CALD1 mRNA (PMID 36331819)
- [perfluorooctane sulfonic acid co-treated with Pectins] results in decreased expression of CALD1 mRNA (PMID 36331819)
- [perfluorooctane sulfonic acid co-treated with Inulin] results in increased expression of CALM1 mRNA (PMID 36331819)
- [perfluorooctane sulfonic acid co-treated with Cellulose] results in increased expression of CALM3 mRNA (PMID 36331819)
- [perfluorooctane sulfonic acid co-treated with Cellulose] results in increased expression of CALML4 mRNA (PMID 36331819)
- [perfluorooctane sulfonic acid co-treated with Cellulose] results in decreased expression of CALR mRNA (PMID 36331819)
- [perfluorooctane sulfonic acid co-treated with Pectins] results in decreased expression of CALR mRNA (PMID 36331819)
- [perfluorooctane sulfonic acid co-treated with Inulin] results in increased expression of CALR3 mRNA (PMID 36331819)
- [perfluorooctane sulfonic acid co-treated with Cellulose] results in decreased expression of CALU mRNA (PMID 36331819)
- [perfluorooctane sulfonic acid co-treated with Inulin] results in decreased expression of CALU mRNA (PMID 36331819)
- [perfluorooctane sulfonic acid co-treated with Cellulose] results in decreased expression of CAMK1D mRNA (PMID 36331819)
- [perfluorooctane sulfonic acid co-treated with Inulin] results in decreased expression of CAMK1D mRNA (PMID 36331819)
- [perfluorooctane sulfonic acid co-treated with Pectins] results in decreased expression of CAMK1D mRNA (PMID 36331819)
- [perfluorooctane sulfonic acid co-treated with Cellulose] results in decreased expression of CAMK2B mRNA (PMID 36331819)
- [perfluorooctane sulfonic acid co-treated with Pectins] results in increased expression of CAMK2G mRNA (PMID 36331819)
- [perfluorooctane sulfonic acid co-treated with Inulin] results in decreased expression of CAMK2N1 mRNA (PMID 36331819)
- [perfluorooctane sulfonic acid co-treated with Cellulose] results in decreased expression of CAMK2N2 mRNA (PMID 36331819)
- [perfluorooctane sulfonic acid co-treated with Inulin] results in decreased expression of CAMK2N2 mRNA (PMID 36331819)
- [perfluorooctane sulfonic acid co-treated with Inulin] results in increased expression of CAML mRNA (PMID 36331819)
- [perfluorooctane sulfonic acid co-treated with Inulin] results in decreased expression of CAMSAP2 mRNA (PMID 36331819)
- [perfluorooctane sulfonic acid co-treated with Cellulose] results in decreased expression of CAMTA2 mRNA (PMID 36331819)
- [perfluorooctane sulfonic acid co-treated with Inulin] results in decreased expression of CAMTA2 mRNA (PMID 36331819)
- [perfluorooctane sulfonic acid co-treated with Cellulose] results in decreased expression of CANT1 mRNA (PMID 36331819)
- [perfluorooctane sulfonic acid co-treated with Cellulose] results in decreased expression of CANX mRNA (PMID 36331819)
- [perfluorooctane sulfonic acid co-treated with Cellulose] results in increased expression of CAPG mRNA (PMID 36331819)
- [perfluorooctane sulfonic acid co-treated with Cellulose] results in increased expression of CAPN1 mRNA (PMID 36331819)
- [perfluorooctane sulfonic acid co-treated with Inulin] results in increased expression of CAPN10 mRNA (PMID 36331819)
- [perfluorooctane sulfonic acid co-treated with Cellulose] results in decreased expression of CAPN15 mRNA (PMID 36331819)
- [perfluorooctane sulfonic acid co-treated with Cellulose] results in increased expression of CAPN6 mRNA (PMID 36331819)
- [perfluorooctane sulfonic acid co-treated with Inulin] results in decreased expression of CAPN6 mRNA (PMID 36331819)
- [perfluorooctane sulfonic acid co-treated with Inulin] results in increased expression of CAPN7 mRNA (PMID 36331819)
- [perfluorooctane sulfonic acid co-treated with Cellulose] results in decreased expression of CAPN8 mRNA (PMID 36331819)
- [perfluorooctane sulfonic acid co-treated with Pectins] results in decreased expression of CAPN8 mRNA (PMID 36331819)
- [perfluorooctane sulfonic acid co-treated with Cellulose] results in increased expression of CAPNS1 mRNA (PMID 36331819)
- [perfluorooctane sulfonic acid co-treated with Inulin] results in increased expression of CAPNS1 mRNA (PMID 36331819)
- [perfluorooctane sulfonic acid co-treated with Pectins] results in increased expression of CAPNS1 mRNA (PMID 36331819)
- [perfluorooctane sulfonic acid co-treated with Cellulose] results in decreased expression of CAPRIN1 mRNA (PMID 36331819)
- [perfluorooctane sulfonic acid co-treated with Inulin] results in decreased expression of CAPRIN1 mRNA (PMID 36331819)
- [perfluorooctane sulfonic acid co-treated with Pectins] results in decreased expression of CAPRIN1 mRNA (PMID 36331819)
- [perfluorooctane sulfonic acid co-treated with Inulin] results in decreased expression of CAPRIN2 mRNA (PMID 36331819)
- [perfluorooctane sulfonic acid co-treated with Cellulose] results in decreased expression of CAR1 mRNA (PMID 36331819)
- [perfluorooctane sulfonic acid co-treated with Cellulose] results in decreased expression of CAR14 mRNA (PMID 36331819)
- [perfluorooctane sulfonic acid co-treated with Pectins] results in decreased expression of CAR14 mRNA (PMID 36331819)
- [perfluorooctane sulfonic acid co-treated with Cellulose] results in increased expression of CAR2 mRNA (PMID 36331819)
- [perfluorooctane sulfonic acid co-treated with Pectins] results in increased expression of CAR2 mRNA (PMID 36331819)
- [perfluorooctane sulfonic acid co-treated with Inulin] results in increased expression of CAR3 mRNA (PMID 36331819)
- [perfluorooctane sulfonic acid co-treated with Inulin] results in increased expression of CAR8 mRNA (PMID 36331819)
- [perfluorooctane sulfonic acid co-treated with Inulin] results in decreased expression of CARD11 mRNA (PMID 36331819)
- [perfluorooctane sulfonic acid co-treated with Cellulose] results in decreased expression of CARD6 mRNA (PMID 36331819)
- [perfluorooctane sulfonic acid co-treated with Cellulose] results in decreased expression of CARMIL1 mRNA (PMID 36331819)
- [perfluorooctane sulfonic acid co-treated with Inulin] results in decreased expression of CARMIL1 mRNA (PMID 36331819)
- [perfluorooctane sulfonic acid co-treated with Inulin] results in increased expression of CARNMT1 mRNA (PMID 36331819)
- [perfluorooctane sulfonic acid co-treated with Cellulose] results in increased expression of CARS1 mRNA (PMID 36331819)
- [perfluorooctane sulfonic acid co-treated with Inulin] results in decreased expression of CARS1 mRNA (PMID 36331819)
- [perfluorooctane sulfonic acid co-treated with Cellulose] results in decreased expression of CARS2 mRNA (PMID 36331819)
- [perfluorooctane sulfonic acid co-treated with Cellulose] results in increased expression of CASC4 mRNA (PMID 36331819)
- [perfluorooctane sulfonic acid co-treated with Inulin] results in increased expression of CASC4 mRNA (PMID 36331819)
- [perfluorooctane sulfonic acid co-treated with Pectins] results in increased expression of CASC4 mRNA (PMID 36331819)
- [perfluorooctane sulfonic acid co-treated with Cellulose] results in decreased expression of CASD1 mRNA (PMID 36331819)
- [perfluorooctane sulfonic acid co-treated with Pectins] results in increased expression of CASP12 mRNA (PMID 36331819)
- 2,3-bis(4-hydroxyphenyl)-propionitrile promotes the reaction [perfluorooctane sulfonic acid results in increased cleavage of CASP3 protein] (PMID 34303733)
- 4,4',4''-(4-propyl-((1)H)-pyrazole-1,3,5-triyl) tris-phenol inhibits the reaction [perfluorooctane sulfonic acid results in increased cleavage of CASP3 protein] (PMID 34303733)
- Cannabidiol inhibits the reaction [perfluorooctane sulfonic acid results in increased cleavage of CASP3 protein] (PMID 36988283)
- Cannabidiol inhibits the reaction [perfluorooctane sulfonic acid results in increased expression of CASP3 mRNA] (PMID 36988283)
- NFE2L2 gene mutant form promotes the reaction [perfluorooctane sulfonic acid results in increased activity of CASP3 protein] (PMID 33812015)
- [perfluorooctane sulfonic acid co-treated with Inulin] results in decreased expression of CASP3 mRNA (PMID 36331819)
- [perfluorooctane sulfonic acid co-treated with Cellulose] results in increased expression of CASP4 mRNA (PMID 36331819)
- [perfluorooctane sulfonic acid co-treated with Cellulose] results in increased expression of CASP6 mRNA (PMID 36331819)
- [perfluorooctane sulfonic acid co-treated with Pectins] results in increased expression of CASP6 mRNA (PMID 36331819)
- [perfluorooctane sulfonic acid co-treated with Cellulose] results in increased expression of CASP7 mRNA (PMID 36331819)
- [perfluorooctane sulfonic acid co-treated with Cellulose] results in decreased expression of CASP8 mRNA (PMID 36331819)
- [perfluorooctane sulfonic acid co-treated with Inulin] results in increased expression of CASP9 mRNA (PMID 36331819)
- [perfluorooctane sulfonic acid co-treated with Pectins] results in increased expression of CASP9 mRNA (PMID 36331819)
- [perfluorooctane sulfonic acid co-treated with Cellulose] results in increased expression of CAST mRNA (PMID 36331819)
- [perfluorooctane sulfonic acid co-treated with Inulin] results in increased expression of CASTOR1 mRNA (PMID 36331819)
- [perfluorooctane sulfonic acid co-treated with Pectins] results in increased expression of CASTOR1 mRNA (PMID 36331819)
- [perfluorooctane sulfonic acid co-treated with Inulin] results in increased expression of CAT mRNA (PMID 36331819)
- [perfluorooctane sulfonic acid co-treated with Inulin] results in increased expression of CATSPER3 mRNA (PMID 36331819)
- [perfluorooctane sulfonic acid co-treated with Cellulose] results in increased expression of CAV1 mRNA (PMID 36331819)
- [perfluorooctane sulfonic acid co-treated with Inulin] results in increased expression of CAV1 mRNA (PMID 36331819)
- [perfluorooctane sulfonic acid co-treated with Pectins] results in increased expression of CAV1 mRNA (PMID 36331819)
- [perfluorooctane sulfonic acid co-treated with Pectins] results in decreased expression of CBARP mRNA (PMID 36331819)
- [perfluorooctane sulfonic acid co-treated with Pectins] results in decreased expression of CBFB mRNA (PMID 36331819)
- [perfluorooctane sulfonic acid co-treated with Cellulose] results in increased expression of CBLC mRNA (PMID 36331819)
- [perfluorooctane sulfonic acid co-treated with Inulin] results in increased expression of CBLC mRNA (PMID 36331819)
- [perfluorooctane sulfonic acid co-treated with Pectins] results in increased expression of CBLC mRNA (PMID 36331819)
- [perfluorooctane sulfonic acid co-treated with Inulin] results in decreased expression of CBLL1 mRNA (PMID 36331819)
- [perfluorooctane sulfonic acid co-treated with Pectins] results in decreased expression of CBLL1 mRNA (PMID 36331819)
- [perfluorooctane sulfonic acid co-treated with Cellulose] results in increased expression of CBR1 mRNA (PMID 36331819)
- [perfluorooctane sulfonic acid co-treated with Inulin] results in increased expression of CBR1 mRNA (PMID 36331819)
- [perfluorooctane sulfonic acid co-treated with Pectins] results in increased expression of CBR1 mRNA (PMID 36331819)
- [perfluorooctane sulfonic acid co-treated with Cellulose] results in increased expression of CBR3 mRNA (PMID 36331819)
- [perfluorooctane sulfonic acid co-treated with Inulin] results in increased expression of CBR3 mRNA (PMID 36331819)
- [perfluorooctane sulfonic acid co-treated with Pectins] results in increased expression of CBR3 mRNA (PMID 36331819)
- [perfluorooctane sulfonic acid co-treated with Cellulose] results in increased expression of CBR4 mRNA (PMID 36331819)
- [perfluorooctane sulfonic acid co-treated with Cellulose] results in decreased expression of CBS mRNA (PMID 36331819)
- [perfluorooctane sulfonic acid co-treated with Inulin] results in decreased expression of CBS mRNA (PMID 36331819)
- [perfluorooctane sulfonic acid co-treated with Pectins] results in decreased expression of CBS mRNA (PMID 36331819)
- [perfluorooctane sulfonic acid co-treated with Inulin] results in decreased expression of CBX1 mRNA (PMID 36331819)
- [perfluorooctane sulfonic acid co-treated with Cellulose] results in decreased expression of CBX2 mRNA (PMID 36331819)
- [perfluorooctane sulfonic acid co-treated with Cellulose] results in decreased expression of CBX4 mRNA (PMID 36331819)
